Relations of Homo sapiens CATSPER2 in Comparative Toxicogenomics Database, through Pathway Commons

CATSPER2 is affected by 2,3,7,8-tetrachlorodibenzodioxine [PMID 27913140]; 2-methylcholine [PMID 21179406]; Lactic Acid [PMID 30851411]; acrylamide [PMID 32763439]; aristolochic acid A [PMID 33212167]; copper(II) sulfate [PMID 19549813]; crocidolite asbestos [PMID 29523930]; hydrogen peroxide [PMID 21179406]; silicon dioxide [PMID 23806026]; temozolomide [PMID 31758290]; thapsigargin [PMID 19442820]; urethane [PMID 28818685]; valproic acid [PMID 29154799].